Ivermectin
Anisakis simplex, Comparative Toxicogenomics Database, MeSH D007559

Effects on cell and tissue processes:
- Ivermectin results in decreased trehalose-phosphatase activity (PMID 29170085)
